# KDM5 inhibitor N71
Type: synthetic organic

Targets:
lysine demethylase 4A [KDM4A] (inhibitor, inhibition; pIC50 5.3; human; PMID 30392349)
lysine demethylase 5A [KDM5A] (inhibitor, irreversible inhibition, selective; pIC50 6.5; human; PMID 30392349)
lysine demethylase 5B [KDM5B] (inhibitor, irreversible inhibition, selective; pIC50 6.7; human; PMID 30392349)
lysine demethylase 6A [KDM6A] (inhibitor, inhibition; pIC50 4.2; human; PMID 30392349)